MNXR162113: Phospholipase D (20:5(5Z,8Z,11Z,14Z,17Z)/18:0) (phosphatidylcholine)

Reaction: 1-5,8,11,14,17-eicosapentaenoyl-2-octadecanoyl-sn-glycerol-3-phosphate + choline = Phosphatidylcholine(20:5(5Z,8Z,11Z,14Z,17Z)/18:0) + H2O
Not balanced or not checked.

The same reaction in each source database:
- BiGG PLDPC_EPA_STC_c (Phospholipase D (20:5(5Z,8Z,11Z,14Z,17Z)/18:0) (phosphatidylcholine)): Choline C5H14NO + H+ + 1-5,8,11,14,17-eicosapentaenoyl-2-octadecanoyl-sn-glycerol-3-phosphate = H2O H2O + Phosphatidylcholine(20:5(5Z,8Z,11Z,14Z,17Z)/18:0)
